MNXR135359: zeta-Carotene, hydrogen-donor:oxygen oxidoreductase

Reaction: AH2 + all-trans-zeta-carotene + O2 = all-trans-neurosporene + A + 2 H2O
Not balanced or not checked.
EC numbers: 1.3.5.6 (9,9'-di-cis-zeta-carotene desaturase); 1.3.99.26 (all-trans-zeta-carotene desaturase); 1.3.99.28 (phytoene desaturase (neurosporene-forming)); 1.3.99.30 (phytoene desaturase (3,4-didehydrolycopene-forming)); 1.3.99.31 (phytoene desaturase (lycopene-forming))

The same reaction in each source database:
- ModelSEED rxn06790 (zeta-Carotene, hydrogen-donor:oxygen oxidoreductase; R04798): O2 + zeta-Carotene + AH2 = 2 H2O + Neurosporene + A
